2,3,6,8,9-pentahydroxy-1-oxo-3-(2-oxopropyl)-1,2,3,4-tetrahydroanthracene-2-carboxylate (cpd38919) in ModelSEED biochemistry

formula C18H15O9, charge -1; SMILES CC(=O)CC1(O)Cc2cc3cc(O)cc(O)c3c(O)c2C(=O)C1(O)C(=O)[O-]; InChIKey VCTAIMOLJVTPNG-UHFFFAOYSA-M

ChEBI 149683

Formed in:
- H2O + 2,3,6,8,9-pentahydroxy-1-oxo-3-(2-oxopropyl)-1,2,3,4-tetrahydroanthracene-2-carboxyl-[ACP] <=> H+ + ACP + 2,3,6,8,9-pentahydroxy-1-oxo-3-(2-oxopropyl)-1,2,3,4-tetrahydroanthracene-2-carboxylate (rxn55598)
Consumed in:
- H+ + 2,3,6,8,9-pentahydroxy-1-oxo-3-(2-oxopropyl)-1,2,3,4-tetrahydroanthracene-2-carboxylate <=> CO2 + 2,3,6,8,9-pentahydroxy-3-(2-oxopropyl)-1,2,3,4-tetrahydroanthracen-1-one (rxn55599)